Operon: yopQ to yopR operon
Species: Bacillus subtilis 168
Database: SubtiWiki

Genes in order:
1. yopQ (BSU_20800): unknown
2. yopR
